MNXR119906: reaction in the MetaNetX namespace

Reaction: GDP-6-deoxy-D-manno-heptose (MNXM1100444) + NAD(P) (MNXM137) = GDP-4-keto-6-deoxy-D-lyxo-heptose (MNXM1100546) + NAD(P)H (MNXM162231)
Not balanced or not checked.
Compounds:
- GDP-6-deoxy-D-manno-heptose (MNXM1100444; keggC:C17281), C17H27N5O16P2, charge 0, SMILES NC1=NC2=C(N=CN2[C@@H]2O[C@H](COP(=O)(O)OP(=O)(O)O[C@H]3O[C@H](CCO)[C@@H](O)[C@H](O)[C@@H]3O)[C@@H](O)[C@H]2O)C(=O)N1
- NAD(P) (MNXM137; metacycM:NAD-P-OR-NOP), C21H25N7O14P2*, charge -1, SMILES [*]O[C@@H]1[C@H](O)[C@@H](COP(=O)([O-])OP(=O)([O-])OC[C@H]2O[C@@H]([N+]3=CC=CC(C(N)=O)=C3)[C@H](O)[C@@H]2O)O[C@H]1N1C=NC2=C(N)N=CN=C21
- GDP-4-keto-6-deoxy-D-lyxo-heptose (MNXM1100546; keggC:C17280), C17H25N5O16P2, charge 0, SMILES NC1=NC2=C(N=CN2[C@@H]2O[C@H](COP(=O)(O)OP(=O)(O)O[C@H]3O[C@H](CCO)C(=O)[C@H](O)[C@@H]3O)[C@@H](O)[C@H]2O)C(=O)N1
- NAD(P)H (MNXM162231; metacycM:NADH-P-OR-NOP), C21H26N7O14P2*, charge -2, SMILES [*]O[C@@H]1[C@H](O)[C@@H](COP(=O)([O-])OP(=O)([O-])OC[C@H]2O[C@@H](N3C=CCC(C(N)=O)=C3)[C@H](O)[C@@H]2O)O[C@H]1N1C=NC2=C1N=CN=C2N
EC numbers: 1.1.1

The same reaction in each source database:
- MetaCyc RXN-16164: GDP-4-dehydro-6-deoxy-alpha-D-lyxo-heptose + NAD(P)H + H+ => GDP-6-deoxy-alpha-D-manno-heptose + NAD(P)+
- ModelSEED rxn44380: H+ + NADH-P-OR-NOP + GDP-4-oxo,6-deoxy-D-lyxo-heptose = NAD-P-OR-NOP + GDP-6-deoxy-D-manno-heptose
